SCYL1 (SCY1-like 1 (S. cerevisiae))
Signalling relations curated in SPIKE. Organism: Homo sapiens.

- Interacts with: COIL (IP) [PMID 16713569]; XPO7 (IP) [PMID 16713569]; NUP98 (IP) [PMID 16713569]